Regulog: FabT - Lactobacillaceae
Species: Lactobacillaceae
Database: RegPrecise 3
Biological process: Fatty acid biosynthesis
Effector: Long-chain acyl-ACP
Regulator family: MarR
Regulator type: Transcription factor
Regulation mode: repressor
Genomes: Leuconostoc mesenteroides subsp. mesenteroides ATCC 8293 (13 genes); Oenococcus oeni PSU-1 (13 genes); Lactobacillus casei ATCC 334 (12 genes); Lactobacillus fermentum IFO 3956 (12 genes); Lactobacillus salivarius subsp. salivarius UCC118 (12 genes); Lactobacillus brevis ATCC 367 (13 genes); Lactobacillus helveticus DPC 4571 (1 genes); Lactobacillus reuteri JCM 1112 (13 genes); Lactobacillus rhamnosus GG (13 genes)
Most common sites: ATTTTGATAATCAAATT, ATTTTGACTATCAGATA, ATTTTGATCCTTAAATC, ACTTTGAATATCAAATC, ATTTTGATATTCAAATT, GGTTTGATATTCAAATT

Regulated gene orthologs, most conserved first:
- fabT (Fatty acid biosynthesis transcriptional regulator FabT, MarR family): 8 of 9 genomes (LEUM_0308, OEOE_1594, LSEI_2120, LAF_0309, LSL_0450, LVIS_0936, LAR_0928, LGG_02121)
- fabH (3-oxoacyl-[acyl-carrier-protein] synthase, KASIII (EC 2.3.1.41)): 8 of 9 genomes (LEUM_0309, OEOE_1593, LSEI_2119, LAF_0310, LSL_0451, LVIS_0935, LAR_0927, LGG_02120)
- acpP (Acyl carrier protein): 8 of 9 genomes (LEUM_0310, OEOE_1592, LSEI_2118, LAF_0311, LSL_0452, LVIS_0934, LAR_0926, LGG_02119)
- fabD (Malonyl CoA-acyl carrier protein transacylase (EC 2.3.1.39)): 8 of 9 genomes (LEUM_0312, OEOE_1590, LSEI_2116, LAF_0312, LSL_0453, LVIS_0933, LAR_0925, LGG_02117)
- fabG (3-oxoacyl-[acyl-carrier protein] reductase (EC 1.1.1.100)): 8 of 9 genomes (LEUM_0313, OEOE_1589, LSEI_2115, LAF_0313, LSL_0454, LVIS_0932, LAR_0924, LGG_02116)
- fabF (3-oxoacyl-(acyl-carrier-protein) synthase): 8 of 9 genomes (LEUM_0314, OEOE_1588, LSEI_2114, LAF_0314, LSL_0455, LVIS_0931, LAR_0923, LGG_02115)
- accB (Biotin carboxyl carrier protein of acetyl-CoA carboxylase (EC 6.4.1.2)): 8 of 9 genomes (LEUM_0315, OEOE_1587, LSEI_2113, LAF_0315, LSL_0456, LVIS_0930, LAR_0922, LGG_02114)
- fabZ ((3R)-hydroxymyristoyl-[acyl carrier protein] dehydratase (EC 4.2.1.-)): 8 of 9 genomes (LEUM_0316, OEOE_1586, LSEI_2112, LAF_0316, LSL_0457, LVIS_0929, LAR_0921, LGG_02113)
- accC (Biotin carboxylase of acetyl-CoA carboxylase (EC 6.3.4.14)): 8 of 9 genomes (LEUM_0317, OEOE_1585, LSEI_2111, LAF_0317, LSL_0458, LVIS_0928, LAR_0920, LGG_02112)
- accD (Acetyl-coenzyme A carboxyl transferase beta chain (EC 6.4.1.2)): 8 of 9 genomes (LEUM_0318, OEOE_1584, LSEI_2110, LAF_0318, LSL_0459, LVIS_0927, LAR_0919, LGG_02111)
- accA (Acetyl-coenzyme A carboxyl transferase alpha chain (EC 6.4.1.2)): 8 of 9 genomes (LEUM_0319, OEOE_1583, LSEI_2109, LAF_0319, LSL_0460, LVIS_0926, LAR_0918, LGG_02110)
- fabA ((3R)-hydroxymyristoyl-[acyl carrier protein] dehydratase (EC 4.2.1.-)): 6 of 9 genomes (LEUM_0307, OEOE_1595, LVIS_0937, lhv_1933, LAR_0929, LGG_02122)
- fabK (Enoyl-[acyl-carrier-protein] reductase [FMN] (EC 1.3.1.9)): 4 of 9 genomes (LEUM_0311, OEOE_1591, LSEI_2117, LGG_02118)
- fabI (Enoyl-[acyl-carrier-protein] reductase [NADH] (EC 1.3.1.9)): 4 of 9 genomes (LAF_0320, LSL_0461, LVIS_0925, LAR_0917)
